Targeting the immunoregulatory indoleamine 2,3 dioxygenase pathway in immunotherapy
Targeting the immunoregulatory indoleamine 2,3 dioxygenase pathway in immunotherapy. Burles A Johnson, et al. Immunotherapy. ;1(4):645-661. PMC2746500, Figure 3

When induced to express IDO, pDCs may activate Tregs to create immune privilege, and block inflammatory signals that would otherwise stimulate effector T-cell responses. Alternatively, pDCs may stimulate effector T-cell responses if prevailing conditions fail to induce pDCs to express IDO or if natural (e.g., nitric oxide) or artificial (1-methyl-tryptophan) IDO inhibitors block IDO activity. Note that some immunostimulants also have IDO-inducing properties. See text for further details.HDAC: Histone deacetylase; IDO: Indoleamine 2,3-dioxygenase; pDC: Plasmacytoid dendritic cell; PMA: Phorbol myristate acetate; TLR: Toll-like receptor; Treg: Regulatory T cell.

Text mining of the figure suggests these Homo sapiens genes: IL6, IL1B, HDAC7, SIRT7, IL17A, TNF, IL10, HDAC4, TLR2, SIRT6, TLR1, HDAC2, HDAC9, IDO1, TGFB1, IL1A, TLR7, TLR8, TLR9, SIRT3, SIRT1, HDAC1, TLR3, HDAC10, PDC, TGFB2, HDAC3, SIRT5, TGFB3, HDAC6, HDAC5, HDAC11, SIRT4, SIRT2, HDAC8, TLR6, TLR10, TLR4, TLR5
